DOCK9-DT (Homo sapiens): relations recorded in Comparative Toxicogenomics Database

DOCK9-DT is affected by bis(2-ethylhexyl) phthalate [PMID 31163220]; melphalan [PMID 22363485]; propofol [PMID 35238236]; sodium arsenite [PMID 34032870].